PLA2G15, phospholipase A2, group XV (Macaca mulatta)
====================================================

Lipid-related gene in the LIPID MAPS Proteome Database (LMP014589). Gene ID 702619. UniProt F6QQ29.

Synonyms: LYPLA3;
Alternate names: group XV phospholipase A2; lysophospholipase 3 (lysosomal phospholipase A2);
Map Location: chromosome:20
KEGG pathways: Glycerophospholipid metabolism; Lysosome
GO function: calcium-independent phospholipase A2 activity (IEA); O-acyltransferase activity (IEA)
GO process: ceramide metabolic process (IEA)
GO component: extracellular vesicular exosome (IEA); mitochondrion (IEA)
Domains: Alpha/Beta hydrolase fold; Lecithin:cholesterol/phospholipid:diacylglycerol acyltransferase